Dietary Sucrose (part 6 of 10)
Mus musculus, Comparative Toxicogenomics Database, MeSH D019422

- [lard co-treated with Cholesterol, Dietary co-treated with Dietary Sucrose co-treated with Fructose co-treated with Glucose co-treated with Glyphosate] results in decreased expression of KRT17 mRNA (PMID 37567420)
- [lard co-treated with Cholesterol, Dietary co-treated with Dietary Sucrose co-treated with Fructose co-treated with Glucose] results in increased expression of KRT17 mRNA (PMID 37567420)
- [Dietary Fats co-treated with Dietary Sucrose co-treated with 9,10-Dimethyl-1,2-benzanthracene] results in decreased expression of KRT18 protein (PMID 39910959)
- [lard co-treated with Cholesterol, Dietary co-treated with Dietary Sucrose co-treated with Fructose co-treated with Glucose co-treated with 2,4-Dichlorophenoxyacetic Acid] results in decreased expression of KRT20 mRNA (PMID 37567420)
- [lard co-treated with Cholesterol, Dietary co-treated with Dietary Sucrose co-treated with Fructose co-treated with Glucose] results in increased expression of KRT20 mRNA (PMID 37567420)
- [lard co-treated with Cholesterol, Dietary co-treated with Dietary Sucrose co-treated with Fructose co-treated with Glucose] results in increased expression of KRT5 mRNA (PMID 37567420)
- [Dietary Fats co-treated with Dietary Sucrose co-treated with 9,10-Dimethyl-1,2-benzanthracene] results in decreased expression of KRT8 protein (PMID 39910959)
- [Dietary Fats co-treated with Dietary Sucrose] results in decreased expression of KTN1 protein (PMID 39910959)
- [lard co-treated with Cholesterol, Dietary co-treated with Dietary Sucrose co-treated with Fructose co-treated with Glucose] results in increased expression of KYNU mRNA (PMID 37567420)
- [Dietary Fats co-treated with Dietary Sucrose] results in decreased expression of LACTB2 protein (PMID 39910959)
- [Dietary Fats co-treated with Dietary Sucrose] results in decreased expression of LAMP2 protein (PMID 39910959)
- [lard co-treated with Cholesterol, Dietary co-treated with Dietary Sucrose co-treated with Fructose co-treated with Glucose co-treated with 2,4-Dichlorophenoxyacetic Acid] results in increased expression of LAX1 mRNA (PMID 37567420)
- [lard co-treated with Cholesterol, Dietary co-treated with Dietary Sucrose co-treated with Fructose co-treated with Glucose co-treated with 2,4-Dichlorophenoxyacetic Acid] results in decreased expression of LCA5L mRNA (PMID 37567420)
- [lard co-treated with Cholesterol, Dietary co-treated with Dietary Sucrose co-treated with Fructose co-treated with Glucose] results in increased expression of LCN2 mRNA (PMID 37567420)
- Anticholesteremic Agents inhibits the reaction [[Dietary Fats co-treated with Dietary Sucrose] results in decreased expression of LDLR mRNA] (PMID 28275691)
- [Dietary Fats co-treated with Dietary Sucrose] results in decreased expression of LDLR mRNA (PMID 28275691)
- [Dietary Fats co-treated with Dietary Sucrose] results in decreased expression of LDLRAD3 mRNA (PMID 28433925)
- [lard co-treated with Cholesterol, Dietary co-treated with Dietary Sucrose co-treated with Fructose co-treated with Glucose] results in increased expression of LEP mRNA (PMID 37567420)
- [lard co-treated with Cholesterol, Dietary co-treated with Dietary Sucrose co-treated with Fructose co-treated with Glucose co-treated with Glyphosate] results in increased expression of LGALS3BP mRNA (PMID 37567420)
- [lard co-treated with Cholesterol, Dietary co-treated with Dietary Sucrose co-treated with Fructose co-treated with Glucose co-treated with 2,4-Dichlorophenoxyacetic Acid] results in decreased expression of LIN7B mRNA (PMID 37567420)
- [Dietary Fats co-treated with Dietary Sucrose] promotes the reaction [[bisphenol A co-treated with Diethylhexyl Phthalate co-treated with Tetrachlorodibenzodioxin co-treated with 2,4,5,2',4',5'-hexachlorobiphenyl] results in increased expression of LIPE mRNA] (PMID 30722647)
- [Dietary Sucrose co-treated with Dietary Fats] results in increased expression of LIPE mRNA (PMID 30722647)
- [lard co-treated with Cholesterol, Dietary co-treated with Dietary Sucrose co-treated with Fructose co-treated with Glucose] results in decreased expression of LIPO2 mRNA (PMID 37567420)
- [lard co-treated with Cholesterol, Dietary co-treated with Dietary Sucrose co-treated with Fructose co-treated with Glucose co-treated with 2,4-Dichlorophenoxyacetic Acid] results in decreased expression of LLCFC1 mRNA (PMID 37567420)
- [lard co-treated with Cholesterol, Dietary co-treated with Dietary Sucrose co-treated with Fructose co-treated with Glucose] results in increased expression of LLCFC1 mRNA (PMID 37567420)
- [Dietary Fats co-treated with Dietary Sucrose] results in increased expression of LMNA protein (PMID 39910959)
- [lard co-treated with Cholesterol, Dietary co-treated with Dietary Sucrose co-treated with Fructose co-treated with Glucose co-treated with Herbicides] results in decreased expression of LMOD3 mRNA (PMID 37567420)
- [Dietary Fats co-treated with Dietary Sucrose] results in increased expression of LPGAT1 mRNA (PMID 28433925)
- [Dietary Fats co-treated with Dietary Sucrose] results in decreased expression of LPIN1 mRNA (PMID 28433925)
- [Dietary Sucrose co-treated with Dietary Fats co-treated with bisphenol A co-treated with Diethylhexyl Phthalate co-treated with Tetrachlorodibenzodioxin co-treated with 2,4,5,2',4',5'-hexachlorobiphenyl] results in increased expression of LPL mRNA (PMID 30722647)
- [Dietary Sucrose co-treated with Dietary Fats] results in increased expression of LPL mRNA (PMID 30722647)
- [lard co-treated with Cholesterol, Dietary co-treated with Dietary Sucrose co-treated with Fructose co-treated with Glucose] results in decreased expression of LPL mRNA (PMID 37567420)
- [lard co-treated with Cholesterol, Dietary co-treated with Dietary Sucrose co-treated with Fructose co-treated with Glucose co-treated with 2,4-Dichlorophenoxyacetic Acid] results in decreased expression of LRCH4 mRNA (PMID 37567420)
- [Dietary Fats co-treated with Dietary Sucrose] results in increased expression of LRP3 mRNA (PMID 28433925)
- [Dietary Fats co-treated with Dietary Sucrose] results in increased expression of LRP4 mRNA (PMID 28433925)
- [lard co-treated with Cholesterol, Dietary co-treated with Dietary Sucrose co-treated with Fructose co-treated with Glucose] results in increased expression of LRRC26 mRNA (PMID 37567420)
- [lard co-treated with Cholesterol, Dietary co-treated with Dietary Sucrose co-treated with Fructose co-treated with Glucose] results in increased expression of LRRC3B mRNA (PMID 37567420)
- [lard co-treated with Cholesterol, Dietary co-treated with Dietary Sucrose co-treated with Fructose co-treated with Glucose] results in increased expression of LRRN2 mRNA (PMID 37567420)
- [lard co-treated with Cholesterol, Dietary co-treated with Dietary Sucrose co-treated with Fructose co-treated with Glucose co-treated with 2,4-Dichlorophenoxyacetic Acid] results in decreased expression of LRRTM1 mRNA (PMID 37567420)
- [Dietary Fats co-treated with Dietary Sucrose] results in decreased expression of LSM3 protein (PMID 39910959)
- [Dietary Fats co-treated with Dietary Sucrose] results in decreased expression of LSS mRNA (PMID 28433925)
- [lard co-treated with Cholesterol, Dietary co-treated with Dietary Sucrose co-treated with Fructose co-treated with Glucose co-treated with Glyphosate] results in increased expression of LST1 mRNA (PMID 37567420)
- [lard co-treated with Cholesterol, Dietary co-treated with Dietary Sucrose co-treated with Fructose co-treated with Glucose] results in decreased expression of LY6F mRNA (PMID 37567420)
- [Dietary Fats co-treated with Dietary Sucrose] results in decreased expression of LZIC protein (PMID 39910959)
- [lard co-treated with Cholesterol, Dietary co-treated with Dietary Sucrose co-treated with Fructose co-treated with Glucose] results in increased expression of MALL mRNA (PMID 37567420)
- [lard co-treated with Cholesterol, Dietary co-treated with Dietary Sucrose co-treated with Fructose co-treated with Glucose co-treated with 2,4-Dichlorophenoxyacetic Acid] results in decreased expression of MAOB mRNA (PMID 37567420)
- [lard co-treated with Cholesterol, Dietary co-treated with Dietary Sucrose co-treated with Fructose co-treated with Glucose] results in increased expression of MAOB mRNA (PMID 37567420)
- Anticholesteremic Agents inhibits the reaction [[Dietary Fats co-treated with Dietary Sucrose] results in decreased expression of MAP1LC3B mRNA] (PMID 28275691)
- Anticholesteremic Agents inhibits the reaction [[Dietary Fats co-treated with Dietary Sucrose] results in decreased expression of MAP1LC3B protein modified form] (PMID 28275691)
- [Dietary Fats co-treated with Dietary Sucrose] results in decreased expression of MAP1LC3B mRNA (PMID 28275691)
- [Dietary Fats co-treated with Dietary Sucrose] results in decreased expression of MAP1LC3B protein modified form (PMID 28275691)
- [lard co-treated with Cholesterol, Dietary co-treated with Dietary Sucrose co-treated with Fructose co-treated with Glucose co-treated with Glyphosate] results in decreased expression of MATR3-PS2 mRNA (PMID 37567420)
- [lard co-treated with Cholesterol, Dietary co-treated with Dietary Sucrose co-treated with Fructose co-treated with Glucose] results in increased expression of MCUB mRNA (PMID 37567420)
- [Dietary Fats co-treated with Dietary Sucrose] results in increased expression of ME2 protein (PMID 39910959)
- [Dietary Fats co-treated with Dietary Sucrose] results in decreased expression of MECR protein (PMID 39910959)
- [lard co-treated with Cholesterol, Dietary co-treated with Dietary Sucrose co-treated with Fructose co-treated with Glucose] results in increased expression of MEIG1 mRNA (PMID 37567420)
- [lard co-treated with Cholesterol, Dietary co-treated with Dietary Sucrose co-treated with Fructose co-treated with Glucose] results in increased expression of MEIOB mRNA (PMID 37567420)
- [lard co-treated with Cholesterol, Dietary co-treated with Dietary Sucrose co-treated with Fructose co-treated with Glucose] results in increased expression of MESP2 mRNA (PMID 37567420)
- [Dietary Fats co-treated with Dietary Sucrose] results in decreased expression of MFAP2 protein (PMID 39910959)
- [lard co-treated with Cholesterol, Dietary co-treated with Dietary Sucrose co-treated with Fructose co-treated with Glucose co-treated with Glyphosate] results in increased expression of MFAP4 mRNA (PMID 37567420)
- [lard co-treated with Cholesterol, Dietary co-treated with Dietary Sucrose co-treated with Fructose co-treated with Glucose] results in increased expression of MFAP5 mRNA (PMID 37567420)
- [Dietary Fats co-treated with Dietary Sucrose] results in increased expression of MFN2 mRNA (PMID 28433925)
- [lard co-treated with Cholesterol, Dietary co-treated with Dietary Sucrose co-treated with Fructose co-treated with Glucose] results in decreased expression of MFSD2A mRNA (PMID 37567420)
- [Dietary Fats co-treated with Dietary Sucrose] results in increased expression of MGLL mRNA (PMID 28433925)
- [lard co-treated with Cholesterol, Dietary co-treated with Dietary Sucrose co-treated with Fructose co-treated with Glucose] results in decreased expression of MIAT mRNA (PMID 37567420)
- [lard co-treated with Cholesterol, Dietary co-treated with Dietary Sucrose co-treated with Fructose co-treated with Glucose co-treated with Glyphosate] results in decreased expression of MID1-PS1 mRNA (PMID 37567420)
- [lard co-treated with Cholesterol, Dietary co-treated with Dietary Sucrose co-treated with Fructose co-treated with Glucose] results in increased expression of MID1-PS1 mRNA (PMID 37567420)
- [lard co-treated with Cholesterol, Dietary co-treated with Dietary Sucrose co-treated with Fructose co-treated with Glucose] results in increased expression of MIR124-2HG mRNA (PMID 37567420)
- [lard co-treated with Cholesterol, Dietary co-treated with Dietary Sucrose co-treated with Fructose co-treated with Glucose co-treated with Glyphosate] results in increased expression of MIR1945 mRNA (PMID 37567420)
- [lard co-treated with Cholesterol, Dietary co-treated with Dietary Sucrose co-treated with Fructose co-treated with Glucose] results in decreased expression of MIR6362 mRNA (PMID 37567420)
- [lard co-treated with Cholesterol, Dietary co-treated with Dietary Sucrose co-treated with Fructose co-treated with Glucose co-treated with 2,4-Dichlorophenoxyacetic Acid] results in decreased expression of MIR6407 mRNA (PMID 37567420)
- [lard co-treated with Cholesterol, Dietary co-treated with Dietary Sucrose co-treated with Fructose co-treated with Glucose co-treated with Herbicides] results in decreased expression of MIR7016 mRNA (PMID 37567420)
- [lard co-treated with Cholesterol, Dietary co-treated with Dietary Sucrose co-treated with Fructose co-treated with Glucose co-treated with 2,4-Dichlorophenoxyacetic Acid] results in decreased expression of MIR7085 mRNA (PMID 37567420)
- [lard co-treated with Cholesterol, Dietary co-treated with Dietary Sucrose co-treated with Fructose co-treated with Glucose co-treated with 2,4-Dichlorophenoxyacetic Acid] results in decreased expression of MIR7659 mRNA (PMID 37567420)
- [lard co-treated with Cholesterol, Dietary co-treated with Dietary Sucrose co-treated with Fructose co-treated with Glucose] results in decreased expression of MIR8120 mRNA (PMID 37567420)
- [lard co-treated with Cholesterol, Dietary co-treated with Dietary Sucrose co-treated with Fructose co-treated with Glucose] results in increased expression of MIR99A mRNA (PMID 37567420)
- [lard co-treated with Cholesterol, Dietary co-treated with Dietary Sucrose co-treated with Fructose co-treated with Glucose co-treated with Glyphosate] results in increased expression of MKI67 mRNA (PMID 37567420)
- [lard co-treated with Cholesterol, Dietary co-treated with Dietary Sucrose co-treated with Fructose co-treated with Glucose] results in increased expression of MMP12 mRNA (PMID 37567420)
- [lard co-treated with Cholesterol, Dietary co-treated with Dietary Sucrose co-treated with Fructose co-treated with Glucose] results in increased expression of MMP19 mRNA (PMID 37567420)
- [lard co-treated with Cholesterol, Dietary co-treated with Dietary Sucrose co-treated with Fructose co-treated with Glucose co-treated with Glyphosate] results in increased expression of MMP25 mRNA (PMID 37567420)
- [lard co-treated with Cholesterol, Dietary co-treated with Dietary Sucrose co-treated with Fructose co-treated with Glucose] results in increased expression of MMP7 mRNA (PMID 37567420)
- [Dietary Fats co-treated with Dietary Sucrose] results in increased expression of MOGAT1 mRNA (PMID 28433925)
- [lard co-treated with Cholesterol, Dietary co-treated with Dietary Sucrose co-treated with Fructose co-treated with Glucose] results in increased expression of MOGAT2 mRNA (PMID 37567420)
- [lard co-treated with Cholesterol, Dietary co-treated with Dietary Sucrose co-treated with Fructose co-treated with Glucose] results in decreased expression of MPV17L mRNA (PMID 37567420)
- [lard co-treated with Cholesterol, Dietary co-treated with Dietary Sucrose co-treated with Fructose co-treated with Glucose] results in increased expression of MRAP mRNA (PMID 37567420)
- [lard co-treated with Cholesterol, Dietary co-treated with Dietary Sucrose co-treated with Fructose co-treated with Glucose co-treated with Herbicides] results in decreased expression of MRO mRNA (PMID 37567420)
- [lard co-treated with Cholesterol, Dietary co-treated with Dietary Sucrose co-treated with Fructose co-treated with Glucose] results in decreased expression of MRO mRNA (PMID 37567420)
- [lard co-treated with Cholesterol, Dietary co-treated with Dietary Sucrose co-treated with Fructose co-treated with Glucose co-treated with Glyphosate] results in decreased expression of MS4A1 mRNA (PMID 37567420)
- [lard co-treated with Cholesterol, Dietary co-treated with Dietary Sucrose co-treated with Fructose co-treated with Glucose] results in increased expression of MS4A1 mRNA (PMID 37567420)
- [lard co-treated with Cholesterol, Dietary co-treated with Dietary Sucrose co-treated with Fructose co-treated with Glucose co-treated with Glyphosate] results in increased expression of MS4A4D mRNA (PMID 37567420)
- [lard co-treated with Cholesterol, Dietary co-treated with Dietary Sucrose co-treated with Fructose co-treated with Glucose co-treated with Glyphosate] results in increased expression of MS4A6C mRNA (PMID 37567420)
- [lard co-treated with Cholesterol, Dietary co-treated with Dietary Sucrose co-treated with Fructose co-treated with Glucose] results in increased expression of MS4A6D mRNA (PMID 37567420)
- [lard co-treated with Cholesterol, Dietary co-treated with Dietary Sucrose co-treated with Fructose co-treated with Glucose] results in decreased expression of MSH4 mRNA (PMID 37567420)
- [Dietary Fats co-treated with Dietary Sucrose] results in decreased expression of MSMO1 mRNA (PMID 28433925)
- [Dietary Fats co-treated with Dietary Sucrose] results in increased expression of MSN protein (PMID 39910959)
- [lard co-treated with Cholesterol, Dietary co-treated with Dietary Sucrose co-treated with Fructose co-treated with Glucose co-treated with Glyphosate] results in increased expression of MSR1 mRNA (PMID 37567420)
- [lard co-treated with Cholesterol, Dietary co-treated with Dietary Sucrose co-treated with Fructose co-treated with Glucose co-treated with 2,4-Dichlorophenoxyacetic Acid] results in increased expression of MTHFD2 mRNA (PMID 37567420)
- [Dietary Sucrose co-treated with Dietary Fats co-treated with bisphenol A co-treated with Diethylhexyl Phthalate co-treated with Tetrachlorodibenzodioxin co-treated with 2,4,5,2',4',5'-hexachlorobiphenyl] results in increased expression of MTTP mRNA (PMID 30722647)
- [lard co-treated with Cholesterol, Dietary co-treated with Dietary Sucrose co-treated with Fructose co-treated with Glucose] results in decreased expression of MUC16 mRNA (PMID 37567420)
- [lard co-treated with Cholesterol, Dietary co-treated with Dietary Sucrose co-treated with Fructose co-treated with Glucose co-treated with Herbicides] results in increased expression of MUC19 mRNA (PMID 37567420)
- [lard co-treated with Cholesterol, Dietary co-treated with Dietary Sucrose co-treated with Fructose co-treated with Glucose] results in increased expression of MUCL2 mRNA (PMID 37567420)
- [Dietary Fats co-treated with Dietary Sucrose] results in decreased expression of MUG1 protein (PMID 39910959)
- [Dietary Fats co-treated with Dietary Sucrose] results in decreased expression of MVD mRNA (PMID 28433925)
- [Dietary Fats co-treated with Dietary Sucrose] results in decreased expression of MVK mRNA (PMID 28433925)
- [lard co-treated with Cholesterol, Dietary co-treated with Dietary Sucrose co-treated with Fructose co-treated with Glucose co-treated with Glyphosate] results in increased expression of MX1 mRNA (PMID 37567420)
- [lard co-treated with Cholesterol, Dietary co-treated with Dietary Sucrose co-treated with Fructose co-treated with Glucose co-treated with Glyphosate] results in increased expression of MX2 mRNA (PMID 37567420)
- [lard co-treated with Cholesterol, Dietary co-treated with Dietary Sucrose co-treated with Fructose co-treated with Glucose] results in decreased expression of MYH1 mRNA (PMID 37567420)
- [Dietary Fats co-treated with Dietary Sucrose co-treated with 9,10-Dimethyl-1,2-benzanthracene] results in increased expression of MYH11 protein (PMID 39910959)
- [lard co-treated with Cholesterol, Dietary co-treated with Dietary Sucrose co-treated with Fructose co-treated with Glucose] results in increased expression of MYH15 mRNA (PMID 37567420)
- [Dietary Fats co-treated with Dietary Sucrose co-treated with 9,10-Dimethyl-1,2-benzanthracene] results in increased expression of MYL12A protein (PMID 39910959)
- [Dietary Fats co-treated with Dietary Sucrose co-treated with 9,10-Dimethyl-1,2-benzanthracene] results in decreased expression of MYLK protein (PMID 39910959)
- [lard co-treated with Cholesterol, Dietary co-treated with Dietary Sucrose co-treated with Fructose co-treated with Glucose] results in decreased expression of MYO5A mRNA (PMID 37567420)
- [lard co-treated with Cholesterol, Dietary co-treated with Dietary Sucrose co-treated with Fructose co-treated with Glucose] results in decreased expression of MYOM3 mRNA (PMID 37567420)
- [lard co-treated with Cholesterol, Dietary co-treated with Dietary Sucrose co-treated with Fructose co-treated with Glucose co-treated with Herbicides] results in increased expression of NAIP3-PS1 mRNA (PMID 37567420)
- [lard co-treated with Cholesterol, Dietary co-treated with Dietary Sucrose co-treated with Fructose co-treated with Glucose] results in decreased expression of NALCN mRNA (PMID 37567420)
- [lard co-treated with Cholesterol, Dietary co-treated with Dietary Sucrose co-treated with Fructose co-treated with Glucose co-treated with 2,4-Dichlorophenoxyacetic Acid] results in decreased expression of NANP mRNA (PMID 37567420)
- [Dietary Fats co-treated with Dietary Sucrose] results in increased expression of NAP1L1 protein (PMID 39910959)
- [lard co-treated with Cholesterol, Dietary co-treated with Dietary Sucrose co-treated with Fructose co-treated with Glucose co-treated with Glyphosate] results in increased expression of NCAPG mRNA (PMID 37567420)
- [lard co-treated with Cholesterol, Dietary co-treated with Dietary Sucrose co-treated with Fructose co-treated with Glucose co-treated with Glyphosate] results in increased expression of NCF1 mRNA (PMID 37567420)
- [lard co-treated with Cholesterol, Dietary co-treated with Dietary Sucrose co-treated with Fructose co-treated with Glucose] results in increased expression of NCF4 mRNA (PMID 37567420)
- [lard co-treated with Cholesterol, Dietary co-treated with Dietary Sucrose co-treated with Fructose co-treated with Glucose co-treated with Glyphosate] results in increased expression of NCR1 mRNA (PMID 37567420)
- [lard co-treated with Cholesterol, Dietary co-treated with Dietary Sucrose co-treated with Fructose co-treated with Glucose] results in decreased expression of NEK2 mRNA (PMID 37567420)
- [lard co-treated with Cholesterol, Dietary co-treated with Dietary Sucrose co-treated with Fructose co-treated with Glucose co-treated with Glyphosate] results in increased expression of NFE2 mRNA (PMID 37567420)
- [lard co-treated with Cholesterol, Dietary co-treated with Dietary Sucrose co-treated with Fructose co-treated with Glucose co-treated with Glyphosate] results in increased expression of NFKBID mRNA (PMID 37567420)
- [Dietary Fats co-treated with Dietary Sucrose] results in decreased expression of NIBAN1 protein (PMID 39910959)
- [Dietary Fats co-treated with Dietary Sucrose] results in decreased expression of NIF3L1 protein (PMID 39910959)
- [lard co-treated with Cholesterol, Dietary co-treated with Dietary Sucrose co-treated with Fructose co-treated with Glucose co-treated with Glyphosate] results in increased expression of NKG7 mRNA (PMID 37567420)
- [lard co-treated with Cholesterol, Dietary co-treated with Dietary Sucrose co-treated with Fructose co-treated with Glucose co-treated with Herbicides] results in increased expression of NKPD1 mRNA (PMID 37567420)
- [lard co-treated with Cholesterol, Dietary co-treated with Dietary Sucrose co-treated with Fructose co-treated with Glucose co-treated with Glyphosate] results in increased expression of NLRC5 mRNA (PMID 37567420)
- [lard co-treated with Cholesterol, Dietary co-treated with Dietary Sucrose co-treated with Fructose co-treated with Glucose] results in decreased expression of NLRP4F mRNA (PMID 37567420)
- [lard co-treated with Cholesterol, Dietary co-treated with Dietary Sucrose co-treated with Fructose co-treated with Glucose co-treated with 2,4-Dichlorophenoxyacetic Acid] results in decreased expression of NOBOX mRNA (PMID 37567420)
- [Dietary Fats co-treated with Dietary Sucrose] results in increased expression of NOCT mRNA (PMID 28433925)
- [lard co-treated with Cholesterol, Dietary co-treated with Dietary Sucrose co-treated with Fructose co-treated with Glucose co-treated with Herbicides] results in decreased expression of NOG mRNA (PMID 37567420)
- [Dietary Fats co-treated with Dietary Sucrose] results in decreased expression of NPC1L1 mRNA (PMID 30722647)
- [Dietary Sucrose co-treated with Dietary Fats co-treated with bisphenol A co-treated with Diethylhexyl Phthalate co-treated with Tetrachlorodibenzodioxin co-treated with 2,4,5,2',4',5'-hexachlorobiphenyl] results in decreased expression of NPC1L1 mRNA (PMID 30722647)
- [Dietary Fats co-treated with Dietary Sucrose] results in decreased expression of NPC2 mRNA (PMID 28433925)
- [Dietary Fats co-treated with Dietary Sucrose] results in increased expression of NPPB protein (PMID 26042203)
- [lard co-treated with Cholesterol, Dietary co-treated with Dietary Sucrose co-treated with Fructose co-treated with Glucose] results in decreased expression of NPY mRNA (PMID 37567420)
- [lard co-treated with Cholesterol, Dietary co-treated with Dietary Sucrose co-treated with Fructose co-treated with Glucose] results in increased expression of NPY6R mRNA (PMID 37567420)
- [Dietary Fats co-treated with Dietary Sucrose] results in decreased expression of NR1D1 mRNA (PMID 28433925)
- [Dietary Fats co-treated with Dietary Sucrose] results in increased expression of NR1H3 mRNA (PMID 28433925)
- [Dietary Fats co-treated with Dietary Sucrose] affects the reaction [systhane affects the activity of NR1H4 protein] (PMID 36511616)
- [Dietary Fats co-treated with Dietary Sucrose] results in increased expression of NR1H4 mRNA (PMID 28433925)
- [Dietary Fats co-treated with Dietary Sucrose] results in decreased expression of NR1I2 mRNA (PMID 30722647)
- [Dietary Fats co-treated with Dietary Sucrose] results in increased expression of NR1I3 mRNA (PMID 28433925, 30722647)
- [Dietary Sucrose co-treated with Dietary Fats] results in decreased expression of NR3C1 mRNA (PMID 32784060)
- [Dietary Fats co-treated with Dietary Sucrose] results in increased expression of NRDC protein (PMID 39910959)
- [lard co-treated with Cholesterol, Dietary co-treated with Dietary Sucrose co-treated with Fructose co-treated with Glucose co-treated with 2,4-Dichlorophenoxyacetic Acid] results in increased expression of NRG1 mRNA (PMID 37567420)
- [lard co-treated with Cholesterol, Dietary co-treated with Dietary Sucrose co-treated with Fructose co-treated with Glucose co-treated with Herbicides] results in decreased expression of NRON mRNA (PMID 37567420)
- [Dietary Fats co-treated with Dietary Sucrose] results in decreased expression of NSDHL mRNA (PMID 28433925)
- [Dietary Fats co-treated with Dietary Sucrose] results in decreased expression of NT5C protein (PMID 39910959)
- [lard co-treated with Cholesterol, Dietary co-treated with Dietary Sucrose co-treated with Fructose co-treated with Glucose co-treated with 2,4-Dichlorophenoxyacetic Acid] results in increased expression of NT5C1A mRNA (PMID 37567420)
- [lard co-treated with Cholesterol, Dietary co-treated with Dietary Sucrose co-treated with Fructose co-treated with Glucose] results in decreased expression of NT5DC2 mRNA (PMID 37567420)
- [lard co-treated with Cholesterol, Dietary co-treated with Dietary Sucrose co-treated with Fructose co-treated with Glucose co-treated with 2,4-Dichlorophenoxyacetic Acid] results in increased expression of NTM mRNA (PMID 37567420)
- [lard co-treated with Cholesterol, Dietary co-treated with Dietary Sucrose co-treated with Fructose co-treated with Glucose] results in decreased expression of NTM mRNA (PMID 37567420)
